fenugreek seed meal
Rattus norvegicus, Comparative Toxicogenomics Database, MeSH C056164

Interactions in context:
- [fenugreek seed meal results in increased abundance of Polysaccharides] inhibits the reaction [Thiamethoxam results in decreased activity of ALPL protein] (PMID 30621503)
- fenugreek seed meal inhibits the reaction [Streptozocin results in decreased activity of CAT protein] (PMID 25057273)
- [fenugreek seed meal results in increased abundance of Polysaccharides] inhibits the reaction [Thiamethoxam results in decreased activity of CAT protein] (PMID 30621503)
- fenugreek seed meal inhibits the reaction [Streptozocin results in increased expression of CCN2 mRNA] (PMID 25057273)
- fenugreek seed meal inhibits the reaction [Streptozocin results in increased expression of CCN2 protein] (PMID 25057273)
- fenugreek seed meal inhibits the reaction [Streptozocin results in increased expression of FN1 protein] (PMID 25057273)
- [fenugreek seed meal results in increased abundance of Polysaccharides] inhibits the reaction [Thiamethoxam results in decreased activity of GOT1 protein] (PMID 30621503)
- [fenugreek seed meal results in increased abundance of Polysaccharides] inhibits the reaction [Thiamethoxam results in decreased activity of GPX1 protein] (PMID 30621503)
- [fenugreek seed meal results in increased abundance of Polysaccharides] inhibits the reaction [Thiamethoxam results in decreased activity of LDHA protein] (PMID 30621503)
- [fenugreek seed meal results in increased abundance of Polysaccharides] inhibits the reaction [Thiamethoxam results in decreased activity of SOD1 protein] (PMID 30621503)
- fenugreek seed meal inhibits the reaction [Streptozocin results in increased expression of TGFB1 mRNA] (PMID 25057273)
- fenugreek seed meal inhibits the reaction [Streptozocin results in increased expression of TGFB1 protein] (PMID 25057273)
- fenugreek seed meal inhibits the reaction [Thiamethoxam results in increased secretion of TNNT2 protein] (PMID 30520268)

Effects on cell and tissue processes:
- [fenugreek seed meal results in increased abundance of Polysaccharides] inhibits the reaction [Thiamethoxam results in increased apoptotic process], in Leukocytes (PMID 30621503)
- [fenugreek seed meal results in increased abundance of Polysaccharides] inhibits the reaction [Thiamethoxam results in increased apoptotic process], in Liver (PMID 30621503)
- [fenugreek seed meal results in increased abundance of Polysaccharides] inhibits the reaction [Thiamethoxam results in increased cellular extravasation], in Leukocytes (PMID 30621503)
- fenugreek seed meal inhibits the reaction [Thiamethoxam results in decreased cholesterol homeostasis], in Plasma (PMID 30520268)
- fenugreek seed meal inhibits the reaction [[Thiamethoxam results in decreased cholesterol homeostasis] which results in increased abundance of Cholesterol], in Plasma (PMID 30520268)
- fenugreek seed meal inhibits the reaction [[Thiamethoxam results in decreased cholesterol homeostasis] which results in increased abundance of Cholesterol, LDL], in Plasma (PMID 30520268)
- fenugreek seed meal inhibits the reaction [[Thiamethoxam results in decreased tissue homeostasis] which results in increased creatine kinase activity], in Plasma (PMID 30520268)
- fenugreek seed meal inhibits the reaction [Thiamethoxam results in increased DNA catabolic process, endonucleolytic], in Heart (PMID 30520268)
- fenugreek seed meal inhibits the reaction [Thiamethoxam results in increased glutathione metabolic process], in Heart (PMID 30520268)
- fenugreek seed meal inhibits the reaction [[Thiamethoxam results in increased glutathione metabolic process] which results in decreased abundance of Glutathione], in Heart (PMID 30520268)
- fenugreek seed meal inhibits the reaction [[Thiamethoxam results in decreased tissue homeostasis] which results in increased lactate dehydrogenase activity], in Plasma (PMID 30520268)
- fenugreek seed meal inhibits the reaction [[Thiamethoxam results in increased positive regulation of transferase activity] which results in increased L-aspartate:2-oxoglutarate aminotransferase activity], in Plasma (PMID 30520268)
- [fenugreek seed meal results in increased abundance of Polysaccharides] inhibits the reaction [Thiamethoxam results in increased lipid catabolic process], in Liver (PMID 30621503)
- fenugreek seed meal inhibits the reaction [Streptozocin results in increased lipid oxidation], in Kidney Glomerulus (PMID 25057273)
- fenugreek seed meal inhibits the reaction [[Streptozocin results in increased lipid oxidation] which results in increased abundance of Malondialdehyde], in Kidney Glomerulus (PMID 25057273)
- fenugreek seed meal inhibits the reaction [Thiamethoxam results in increased lipid oxidation], in Heart (PMID 30520268)
- fenugreek seed meal inhibits the reaction [[Thiamethoxam results in increased lipid oxidation] which results in increased abundance of Malondialdehyde], in Heart (PMID 30520268)
- [fenugreek seed meal results in increased abundance of Polysaccharides] inhibits the reaction [Thiamethoxam results in increased necrotic cell death], in Leukocytes (PMID 30621503)
- fenugreek seed meal inhibits the reaction [Thiamethoxam results in increased negative regulation of cell population proliferation], in Myoblasts, Cardiac, Cell Line (PMID 30520268)
- fenugreek seed meal inhibits the reaction [Thiamethoxam results in increased positive regulation of apoptotic process], in Heart (PMID 30520268)
- fenugreek seed meal results in increased positive regulation of cell population proliferation, in Myoblasts, Cardiac, Cell Line (PMID 30520268)
- fenugreek seed meal inhibits the reaction [Streptozocin results in increased positive regulation of extracellular matrix assembly], in Kidney Glomerulus (PMID 25057273)
- fenugreek seed meal inhibits the reaction [Streptozocin results in decreased positive regulation of glutathione peroxidase activity], in Kidney Glomerulus (PMID 25057273)
- fenugreek seed meal inhibits the reaction [Thiamethoxam results in increased positive regulation of glutathione peroxidase activity], in Heart, Cell Line (PMID 30520268)
- fenugreek seed meal inhibits the reaction [Streptozocin results in decreased positive regulation of superoxide dismutase activity], in Kidney Glomerulus (PMID 25057273)
- fenugreek seed meal inhibits the reaction [Thiamethoxam results in increased positive regulation of transferase activity], in Plasma (PMID 30520268)
- fenugreek seed meal inhibits the reaction [Thiamethoxam results in increased protein oxidation], in Heart (PMID 30520268)
- [fenugreek seed meal results in increased abundance of Polysaccharides] inhibits the reaction [Thiamethoxam results in increased response to oxidative stress], in Liver (PMID 30621503)
- fenugreek seed meal inhibits the reaction [Thiamethoxam results in decreased tissue homeostasis], in Heart (PMID 30520268)
- fenugreek seed meal inhibits the reaction [Thiamethoxam results in decreased triglyceride homeostasis], in Plasma (PMID 30520268)
- fenugreek seed meal inhibits the reaction [[Thiamethoxam results in decreased triglyceride homeostasis] which results in increased abundance of Triglycerides], in Plasma (PMID 30520268)
